Putative Cripto-1 targets the MAPK, FA and ErbB signalling pathways
Cripto-1 overexpression in U87 glioblastoma cells activates MAPK, focal adhesion and ErbB pathways. Faisal Alowaidi, et al. Oncol Lett. 2019 Sep;18(3):3399-3406. PMC6676405, F2

Putative Cripto-1 targets the MAPK, FA and ErbB signalling pathways. Solid arrows and boxes represent the data observed in U87-Cr1 cells confirmed from the literature, while dotted arrows and boxes represent data based on Kyoto Encyclopedia of Genes and Genomes pathway analysis but it is not known if Cripto-1 signals through these cascades or directly regulate these putative targets. Cripto-1 phosphorylates EGFR (Ser1070) or FGFR1 (Tyr654) which may be a part of the MAPK signalling pathway mediating cellular proliferation. In the FA pathway, Cripto-1 may regulate cell motility and invasion through binding ITGA, mediating the activation of the Src signalling cascade (Tyr418), FAK (Tyr396) and PXN (Tyr118). In addition, Cripto-1 may signal, through the same binding, to control cellular survival through Src (Tyr418), FAK (Tyr396), p130CAS (Tyr410) and Bcl2 (Thr69) or to regulate cellular proliferation through Src (Tyr418), FAK (Tyr396), p130CAS (Tyr410) c-Jun (Ser63). This representative figure shows that Cripto-1 may signal through the ErbB signalling pathway to control cell migration, invasion and adhesion or angiogenesis via the signalling cascade ErbB1 (EFGR)(Ser1070)/ErbB2 (Her2)(Tyr877), Src (Tyr418), and FAK (Tyr396) or ErbB1 (EFGR)(Ser1070)/ErbB2 (Her2)(Tyr877), c-Jun (Ser63), respectively. MAPK, mitogen-activated protein kinase; FA, focal adhesion; EGFR, epithelial growth factor receptor; FGFR, fibroblast growth factor receptor; ITGA, integrin a subunit; FAK, focal adhesion kinase; PXN, Paxillin.

Possible Homo sapiens genes, matched automatically to the figure's text: FGFR1, SRC, PXN, CRK, BCL2
